Relations of Homo sapiens NFE2L2 in Comparative Toxicogenomics Database, through Pathway Commons (part 2 of 2)
This database curates links between chemicals and genes. Its gene-to-gene pairs are inferred by rule, often only because both genes are linked to the same chemical, so the cited papers may not show a direct effect.

NFE2L2 is affected by T-2 toxin [PMID 29870751, 33508416, 35842139]; Tanshinone I [PMID 32097614, 35243748]; Tenofovir [PMID 17162464]; Thiocarbamates [PMID 29984871]; Thioctic Acid [PMID 17197552, 18258206, 20237067, 23649336, 24361488, 30758914 and 2 more]; Tiron [PMID 22564156]; Trichloroacetonitrile [PMID 35842135]; Triptolide [PMID 22820427, 30682494, 30836114, 36990132]; Tris(2-ethylhexyl) phosphate [PMID 24051214]; Trolox [PMID 33451022]; U0126 [PMID 12446695, 22530035, 23994249, 24646717, 27286880, 28087833 and 3 more]; Verapamil [PMID 21525764]; Vitamin D metabolite [PMID 30698894]; Vitamin E [PMID 19244175, 24361488, 30513525, 35511042]; Zinc deficiency [PMID 21643505, 23377617]; [6]-Shogaol [PMID 23899529, 25148906]; acrolein [PMID 12084617, 12763045, 16480751, 17197552, 18048804, 18258206 and 6 more]; acrylamide [PMID 28159594, 28959563, 32763439, 34896238, 36657526]; actinomycin D [PMID 22019695, 24632381]; aflatoxin B1 [PMID 27153756, 30157460, 34089297]; alachlor [PMID 20143881]; alcohol [PMID 24025710]; aldosterone [PMID 11861974, 15362971]; alizarin [PMID 12379470]; all-trans-retinal [PMID 25331497, 27751755].
NFE2L2 is affected by all-trans-retinoic acid [PMID 15498508, 20488242, 23724009, 25003661, 30309986]; allicin [PMID 27561292]; alpha-linolenic acid [PMID 16978661]; alpha-methyltryptamine [PMID 26599973]; alpha-pinene [PMID 32699268]; alternariol [PMID 23154127, 35405071]; amide [PMID 23063670]; aminoguanidine [PMID 33930484]; amiodarone [PMID 35641671, 36586010]; amitrole [PMID 12464242]; ammonium chloride [PMID 27867098]; andrographolide [PMID 35724838]; aniline [PMID 12814958, 15306208]; anthra[1,9-cd]pyrazol-6(2H)-one [PMID 16631525, 23535287, 25649257]; antimycin A [PMID 35430258]; antineoplastic agent; apigenin [PMID 29753067]; apocynin [PMID 27983965]; arachidonic acid [PMID 16978661]; arsenite(3-) [PMID 18550526, 22476201, 25680285, 28688901, 29572906, 31781319 and 3 more]; artenimol [PMID 26340163]; artesunate [PMID 26340163]; astaxanthin [PMID 24157545, 33212048]; astilbin [PMID 29471006]; atorvastatin [PMID 31423616].
NFE2L2 is affected by atrazine [PMID 26647222]; bafilomycin A1 [PMID 30698894]; baicalein [PMID 29753067]; bathocuproine disulfonic acid [PMID 15477007]; beclomethasone [PMID 15362971, 21543282]; bendiocarb [PMID 20143881]; benzo[a]pyrene [PMID 15034205, 18321868, 19497421, 20106945, 20498004, 20624995 and 13 more]; benzo[a]pyrene diol epoxide I [PMID 36450496]; berberine [PMID 23523906, 23954465, 30818834]; beta-carboline [PMID 35985368]; beta-naphthoflavone [PMID 12446695]; betamethasone [PMID 15362971, 21543282]; bifenthrin [PMID 26647222, 29775722, 32061760]; birabresib [PMID 33806232]; bis(2-ethylhexyl) phthalate [PMID 25448277, 31112013, 32050098, 34822940]; bisphenol A [PMID 23360430, 25181051, 25576683, 26196221, 27208089, 28796629 and 20 more]; bisphenol F [PMID 25576683, 36534918]; bixin [PMID 30698894]; boric acid [PMID 30196486]; bortezomib [PMID 20806931, 30818834]; brefeldin A [PMID 20805060]; bromobenzene [PMID 19427879]; bromocriptine [PMID 21867702]; budesonide [PMID 9973176, 10335001, 15362971, 21782008]; busulfan [PMID 35641671].
NFE2L2 is affected by but-2-en-4-olide [PMID 30244016]; butachlor [PMID 20143881]; butein [PMID 23318726]; butylated hydroxyanisole [PMID 22530035]; butyric acid [PMID 30439556]; cadmium atom [PMID 16959797, 21172416, 21643505, 30114225, 30203046, 30359721 and 8 more]; cadmium dichloride [PMID 15521073, 15878868, 16959797, 18512965, 20934533, 21787730 and 7 more]; calcitriol [PMID 12040012]; camptothecin [PMID 30851366]; cannabidiol [PMID 27714895, 31518892, 32708634]; capsaicin [PMID 17979524]; carbamazepine [PMID 24752500, 25979313]; carbaryl [PMID 22634058]; carbendazim [PMID 30851412]; carbon monoxide [PMID 15036350]; carfilzomib [PMID 30818834]; carnosic acid [PMID 26577515, 26686574, 28159594]; carteolol [PMID 37120125]; catalpol [PMID 30682494, 37436358]; ceric oxide [PMID 19429248]; cerium [PMID 35641671]; chelator [PMID 30911355]; chenodeoxycholic acid [PMID 17724089]; chitosan [PMID 25542178]; chlorfluazuron [PMID 22634058].
NFE2L2 is affected by chlormidazole [PMID 30818834]; chloroacetaldehyde [PMID 25596134]; chloroethene [PMID 15211785, 17710613]; chlorogenic acid [PMID 29136249]; chloropicrin [PMID 26352163]; chlorpromazine [PMID 15135088]; chlorpyrifos [PMID 22634058, 23850137, 28887667, 30497708, 30835941, 31823260 and 4 more]; chlorzoxazone; chromium atom [PMID 30359721]; chromium(6+) [PMID 30715550]; chrysin [PMID 23994249]; ciclopirox [PMID 19255438]; cidofovir anhydrous [PMID 25596134]; cilostazol [PMID 20131233]; cinnamaldehyde [PMID 18304597, 18482591, 19033392, 21469739, 30806763]; cisplatin [PMID 23384965, 24291008, 25596134, 27594783, 28959534, 29471006 and 5 more]; citraconic acid [PMID 27277809, 28289076]; clodronic acid [PMID 25596134]; clorgyline [PMID 19691856]; cobalt atom [PMID 21643505]; cobalt dichloride [PMID 29966676]; colforsin daropate hydrochloride [PMID 19255438]; coniferyl aldehyde [PMID 26275128]; copper(II) sulfate [PMID 19549813]; corticosterone [PMID 11861974, 15249158, 16581232].
NFE2L2 is affected by cortisol [PMID 12871829, 15362971, 15780662, 17038445, 19672399, 21543282 and 7 more]; cortisone [PMID 15780662]; crotonaldehyde [PMID 21238556]; curcumin [PMID 17449203, 17535857, 17640564, 18321868, 19177192, 19183254 and 13 more]; cyanocob(III)alamin [PMID 37263574]; cycloheximide [PMID 12441344, 14510636, 22019695, 22197970, 25896339, 27286880 and 1 more]; cyclosporin A [PMID 20106945, 24973091, 25562108, 25596134]; cyfluthrin [PMID 31330490]; cyhalothrin [PMID 26647222]; cypermethrin [PMID 18420780, 22634058, 26647222, 32028016]; danazol [PMID 22273746]; daunorubicin [PMID 19255438]; dazomet [PMID 20143881]; decabromodiphenyl ether [PMID 31039416, 33675858, 34571075, 35266255]; deflazacort [PMID 15362971]; deoxycholic acid; deoxynivalenol [PMID 30244016, 34400200, 34677630, 37419272]; desferrioxamine B [PMID 26945724, 31066958, 36450496]; desipramine [PMID 15135088]; dexamethasone [PMID 8798622, 9710597, 11861974, 12730620, 12871829, 15362971 and 18 more]; dexmedetomidine [PMID 36858639]; diallyl disulfide [PMID 18339364]; diallyl trisulfide [PMID 24489685, 25896937]; dibenziodolium [PMID 26945724]; dichloromethane [PMID 34280354].
NFE2L2 is affected by dichlorvos [PMID 20143881]; diclofenac [PMID 24752500, 28960974]; diethyl maleate [PMID 12235164, 21465251, 25762726, 27358234, 27982581, 34021431 and 1 more]; diethyldithiocarbamic acid [PMID 1356728, 1664256, 8560479, 8819299, 9103523, 12086689 and 3 more]; dihydroactinidiolide [PMID 33617922]; dihydroxyacetone [PMID 32506039]; dimethomorph [PMID 35564597]; dimethyl fumarate [PMID 27277809]; dimethylarsinic acid [PMID 24161444]; diosmetin [PMID 28867436]; dioxygen [PMID 25596134, 26270818, 28400208, 29719095, 29864481, 29966676 and 5 more]; dipropyl disulfide [PMID 18339364]; diquat [PMID 16962985, 20143881, 21172416]; disodium selenite [PMID 24816296]; disulfiram [PMID 1664256, 8637342, 9393675, 19616568, 20470765, 21915887]; dithionite(2-) [PMID 33617922]; djalonensone [PMID 23154127]; docosahexaenoic acid [PMID 16978661, 24157545, 26163453, 28807874]; dorsomorphin [PMID 24355171, 26634892, 27188386]; doxorubicin [PMID 19255438, 25169008, 25268985, 26969377, 29061315, 29803840 and 8 more]; echinacoside [PMID 22735309]; ellagic acid [PMID 22386815, 23546295, 30503583]; enfuvirtide [PMID 15656696]; epalrestat [PMID 28204799]; epoxomicin [PMID 22558124].
NFE2L2 is affected by ergosta-4,6,8(14),22-tetraen-3-one [PMID 28578904]; eriodictyol [PMID 16799064, 28978146, 37020356]; erythromycin A [PMID 23291319]; esculetin [PMID 20933534, 30171828]; etacrynic acid [PMID 20934533, 25817893, 26945724, 35724838]; ethambutol [PMID 24910189]; ethanol [PMID 8074729, 10667633, 11212141, 12451447, 15513904, 15920153 and 22 more]; ethiofencarb [PMID 26647222]; ethylene glycol bis(2-aminoethyl)tetraacetic acid [PMID 21443188]; eugenol [PMID 17275817, 31967339]; exendin-4 [PMID 30253173]; fenitrothion [PMID 22634058]; fenofibrate [PMID 25596134, 32730863]; fenpyroximate [PMID 30818834]; fenvalerate [PMID 22634058]; ferrostatin-1 [PMID 36450496]; ferulic acid [PMID 26270818]; fisetin [PMID 16799064]; flufenacet [PMID 20143881]; flumethasone [PMID 15362971]; fluoride salt [PMID 20709135]; fluorotelomer alcohol [PMID 35121066]; fluoxastrobin [PMID 30818834]; fluoxymesterone [PMID 22273746]; fluphenazine [PMID 15135088].
NFE2L2 is affected by folic acid [PMID 35490796, 37263574]; fomepizole [PMID 9103523, 10828259, 16737972, 21336516, 21915887, 24561005 and 1 more]; formetanate [PMID 20143881]; formononetin [PMID 34077701]; fructose [PMID 32730863]; fulvestrant [PMID 19781563]; fumonisin B1 [PMID 16221962, 33496827]; furazolidone [PMID 26687534, 27996348]; gadolinium atom [PMID 34878122]; galangin [PMID 29113808]; gallic acid [PMID 29061316, 30853489]; gallocatechin [PMID 29061316]; gemcitabine [PMID 35913601]; genistein [PMID 21573189, 34363818]; geraniol [PMID 27683099]; ginkgolide B [PMID 32976958]; ginsenoside [PMID 30965081]; ginsenoside Rb1 [PMID 19781563, 22780686]; ginsenoside Re [PMID 17490654]; ginsenoside Rg1 [PMID 22780686]; glucocorticoid; glucoraphanin analog [PMID 20868228]; glutathione [PMID 16631525, 21971136, 23649983]; harman [PMID 35985368]; hemin [PMID 16959797, 21464371, 21525764, 25824035, 27777014, 31054940 and 1 more].
NFE2L2 is affected by heparin [PMID 26476401]; hesperetin [PMID 31153982]; hexadecanoic acid [PMID 32730863, 32976958]; homocysteine [PMID 22964297]; homoeriodictyol [PMID 29902531]; hydrocarbon [PMID 34653646]; hydrogen peroxide [PMID 14567983, 20044591, 21573189, 22021338, 22308036, 22606287 and 27 more]; hydroquinone [PMID 21059386, 21643505, 23290930, 28645578, 31967339, 32141582 and 2 more]; hydroxyurea [PMID 34748853]; hypochlorous acid [PMID 18156441]; ibuprofen [PMID 25596134]; ifosfamide [PMID 25596134]; imatinib methanesulfonate [PMID 35597499]; indole-3-methanol [PMID 16082211, 17582584, 32070777]; indolin-2-one [PMID 22245129]; indometacin [PMID 11909699]; ionomycin [PMID 24632381]; irinotecan [PMID 34699766]; iron trichloride [PMID 28645578]; iron(2+) sulfate (anhydrous) [PMID 26945724]; iron(III) citrate [PMID 29959986]; isoproturon [PMID 22634058]; isorhamnetin [PMID 24211276, 27151496]; kaempferol [PMID 21256954, 25111660]; ketanserin [PMID 22048642].
NFE2L2 is affected by ketoconazole [PMID 15618748, 21753779, 25000292, 31168027, 37077353]; kresoxim-methyl [PMID 30818834]; lactacystin [PMID 12441344, 12446695, 15322212]; lapatinib [PMID 26958860]; lawsone [PMID 31967339]; lead diacetate [PMID 23274417, 26498409, 34051273]; lead(0) [PMID 21643505, 31610155, 31756223]; lead(II) chloride [PMID 30359721]; leflunomide [PMID 24136188, 28988120]; linalool [PMID 29029310]; linoleic acid [PMID 16978661, 26879219, 28555106]; linsidomine; lipoamide [PMID 18258206]; lipopolysaccharide [PMID 17959236, 18437699, 22610192, 26363199, 26497626, 26505893 and 11 more]; lithocholic acid [PMID 17724089, 20146260, 31472180]; loliolide [PMID 30231594]; losartan [PMID 28578904]; luteolin [PMID 32407927, 33675858, 34217685, 34699766]; lysophosphatidic acid [PMID 25398768]; malathion [PMID 22634058]; maneb [PMID 21402726]; medroxyprogesterone acetate [PMID 18497975]; melatonin [PMID 15813899, 20626588, 31330490, 33962019]; meloxicam [PMID 20851755]; menadione [PMID 20044591, 23410634, 26862668].
NFE2L2 is affected by mercury dibromide [PMID 26272509, 27188386]; mercury dichloride [PMID 17959236, 21843634, 24816296]; mesalamine [PMID 27818126]; metformin [PMID 22627169, 23707609, 25596134, 33838154]; methoxyacetic acid [PMID 21573189]; methoxychlor [PMID 26647222]; methylarsonic acid [PMID 24091636, 24161444]; methylarsonous acid [PMID 18417180]; methylglyoxal [PMID 22917016, 23331247, 25451587, 30447388, 33930484]; methylisothiazolinone [PMID 30806763]; methylmercury chloride [PMID 20402460, 20421342, 23179753, 24816296, 27180086, 27298056 and 5 more]; methylmercury compound [PMID 20807546, 21351162, 29499248]; methylparaben [PMID 31745603]; metolachlor [PMID 20143881]; metrafenone [PMID 35564597]; microcystin-LR [PMID 20600217, 20722399]; mifepristone [PMID 16608920, 19672399, 22606287, 26018136, 26647222, 26778350 and 3 more]; mitoxantrone [PMID 19255438]; monascin [PMID 23331247, 23954466]; monocrotophos [PMID 22733800, 28887667, 33078895]; myo-inositol hexakisphosphate [PMID 38000455]; myricetin [PMID 16799064, 29753067]; naphthalene-1,2-diol [PMID 25807370]; naphthoquinone [PMID 20695460]; nickel dichloride [PMID 16806455, 18437699].
NFE2L2 is affected by nickel sulfate [PMID 19033392]; nifedipine [PMID 21525764]; nimesulide [PMID 20405857]; nitrofurantoin [PMID 34021431]; nitrogen mustard [PMID 17204746]; nitroprusside [PMID 29353218, 31066958]; obeticholic acid [PMID 27939613]; ochratoxin A [PMID 24120684, 30291945, 30559759]; octadecanoic acid [PMID 26739624, 28555106]; okadaic acid [PMID 12446695]; oleanolic acid [PMID 20100471, 28796629]; oleic acid [PMID 26634892, 28555106, 32976958]; oltipraz [PMID 10775323, 20086057, 22429928, 22496397, 25752797, 30114225]; orlistat [PMID 33476690]; orphenadrine [PMID 9241656]; oxidopamine [PMID 33486071, 34302886]; oxymetholone [PMID 22273746]; ozone [PMID 23766849, 25218903, 26270818, 29864481, 32699268]; p-chloromercuribenzoic acid [PMID 26272509, 27188386]; p-cresol [PMID 29214717]; paeoniflorin [PMID 23403272]; pallidol [PMID 25466015]; panobinostat [PMID 26272509, 27188386]; paracetamol [PMID 11287661, 24631341, 26739624, 29136249, 29331651, 31077331 and 6 more]; paraquat [PMID 17215068, 20095329, 20851755, 22493042, 22709784, 22983789 and 29 more].
NFE2L2 is affected by pararosaniline free base [PMID 19255438]; parathion [PMID 26196221]; perfluorobutanesulfonic acid [PMID 35337807]; perfluorodecanoic acid [PMID 35337807]; perfluorohexanesulfonic acid [PMID 35337807]; perfluorohexanoic acid [PMID 35337807]; perfluorononanoic acid [PMID 35337807]; perfluorooctane-1-sulfonic acid [PMID 26548598, 26844784, 32790152, 33096110, 35121066, 35337807]; perfluorooctanesulfonamide [PMID 35337807]; perfluorooctanoic acid [PMID 23567314, 32790152, 35121066]; perillyl aldehyde [PMID 19123792]; phenethyl caffeate [PMID 17204746]; phenethyl isothiocyanate [PMID 10616189, 17582584, 22664424, 25246272, 26945724, 32070777]; phenthoate [PMID 22634058]; phenylmercury acetate [PMID 26272509, 27188386]; phlorizin chalcone [PMID 26028482]; phorbol 13-acetate 12-myristate [PMID 20438634, 24632381]; picoxystrobin [PMID 30818834, 33512557]; pioglitazone [PMID 30965670]; platycodin D [PMID 24854572]; plumbagin [PMID 20028456]; polybromobiphenyl [PMID 19672399]; polychlorobiphenyl [PMID 24361488]; polyphenol [PMID 21289251, 30316844]; porphyrins [PMID 31385236].
NFE2L2 is affected by potassium dichromate [PMID 16775837]; prednisolone [PMID 15362971]; prednylidene [PMID 15362971]; procyanidin B1 [PMID 30544155]; profenofos [PMID 22634058]; propylparaben [PMID 25448277]; psoralen [PMID 35597499]; pterostilbene [PMID 25341683, 31139082, 33930484, 34474091]; pyocyanine [PMID 24015256]; pyridaben [PMID 30818834]; pyridine [PMID 12464242]; pyrogallol [PMID 31967339]; pyrrolidine dithiocarbamate [PMID 15477007]; quercetin [PMID 16303981, 16799064, 17433488, 17462537, 18094037, 18420780 and 28 more]; quercetin 4'-O-beta-D-glucopyranoside [PMID 32602595]; quinolin-8-ol [PMID 26862668]; quinoxyfen [PMID 35564597]; reactive oxygen species [PMID 12198130, 12700136, 14517290, 15282312, 15367669, 17512459 and 7 more]; resmethrin [PMID 26647222]; resorcinol [PMID 31967339]; rifampicin [PMID 18071298, 22733800, 31678598]; ritonavir [PMID 26968795]; roflumilast [PMID 33757793]; rotenone [PMID 23186747, 24374061, 27016191, 28245986, 29955902, 30207190 and 3 more]; rottlerin [PMID 18048804, 21787730].
NFE2L2 is affected by safrole [PMID 15778010]; saponin [PMID 29274434, 30682494]; satraplatin [PMID 24882083]; selenocystine [PMID 22807314]; sertraline [PMID 24865413]; sesquiterpene [PMID 30672058]; silibinin [PMID 22709784, 23331247, 28137608]; silicon dioxide [PMID 19602432, 22985735, 30698894, 32097614]; silver molecular entity [PMID 21925250]; silver(1+) nitrate [PMID 19733233, 23872425]; simvastatin [PMID 30513525]; sodium arsenite [PMID 12220541, 12745069, 16775837, 16959797, 17003472, 17173375 and 53 more]; sodium fluoride [PMID 25798649, 28012895, 36736877]; sodium selenide [PMID 17959236]; solanesol [PMID 25645596, 37586544]; spiroxamine [PMID 20143881]; staurosporine [PMID 22530035, 30703377]; succimer [PMID 26378955]; sulfaphenazole [PMID 20405857]; sulfluramid [PMID 35337807]; sulforaphane [PMID 18385089, 18417180, 18547363, 19071154, 19558496, 19715681 and 53 more]; surfactin peptide [PMID 20833156]; tamibarotene [PMID 15498508]; teriflunomide [PMID 30364229]; tert-butyl hydroperoxide [PMID 20100471, 27050144, 27509014, 27511913, 28025122, 30273691].
NFE2L2 is affected by testosterone [PMID 22273746]; tetrachloro-1,4-benzoquinone [PMID 25742418, 27393035]; tetrachloromethane [PMID 17710613, 18081878, 22902988, 25445725, 25899501, 32234387]; tetramethrin [PMID 25448277]; tetramethylpyrazine [PMID 25056784, 26404762, 27477297]; tetrathiomolybdate(2-) [PMID 19323979]; thapsigargin [PMID 20805060]; thioridazine [PMID 15135088]; thymoquinone [PMID 24355171]; tideglusib [PMID 30965670]; tolcapone [PMID 28526448]; toluene [PMID 25963742]; toluquinol [PMID 26862668]; tolylfluanid [PMID 26647222]; torcetrapib [PMID 23228038]; trabectedin [PMID 36396105]; trans-cinnamic acid [PMID 15072549]; trans-piceid [PMID 31705858]; tranylcypromine [PMID 15155557]; triamcinolone [PMID 15362971, 21543282]; tributyl phosphate [PMID 24051214, 26778350]; tricetin [PMID 31176653]; trichlorfon [PMID 20143881]; trichloroethene [PMID 8620572, 17710613]; trichostatin A [PMID 24935251, 26272509, 27188386, 28542535].
NFE2L2 is affected by trifloxystrobin [PMID 30818834]; trifluridine [PMID 30818834]; trimethylarsine oxide [PMID 24161444]; triphenyl phosphate [PMID 24051214, 26778350]; tryptamines [PMID 26599973]; tubastatin A [PMID 22367689]; tunicamycin [PMID 20805060, 22959925, 30253173, 36586010]; tyrphostin AG 1478 [PMID 24015256, 33148531]; umbelliferone [PMID 28263721, 33522649]; ursodeoxycholic acid [PMID 18687751, 19073151, 20146260]; usnic acid [PMID 27369375]; valproic acid [PMID 24935251, 25979313, 26272509, 27188386, 28001369, 29154799]; volatile organic compound [PMID 32699268]; vorinostat [PMID 30818834]; withaferin A; wortmannin [PMID 34077701]; xanthohumol [PMID 23085367, 30608650, 32070777]; zinc dichloride [PMID 18385089]; zinc protoporphyrin [PMID 19325051]; ziram [PMID 32712770]; zoledronic acid [PMID 20977926, 35587103]; zoxamide [PMID 35564597].
NFE2L2 is in a complex with AHR; AIFM1; ARNT; ATG7; BECN1; BRCA1; CDKN1A; CES1; CREBBP; EP300; EPHX1; FTH1; GSTP1; HMOX1; HSF1; KEAP1 [PMID 18387606]; NQO1; RXRA; SIRT3; SMPD1; SRC; TP53; TXN; TXNRD1.